EC 3.1.26.4: ribonuclease H (BRENDA) (part 6 of 9)
Reaction: Endonucleolytic cleavage to 5'-phosphomonoester

Liu, Y.; Xu, J.; Karimiahmadabadi, M.; Zhou, C.; Chattopadhyaya, J. Synthesis of 2,4-propylene-bridged (carba-ENA) thymidine and its analogues: the engineering of electrostatic and steric effects at the bottom of the minor groove for nuclease and thermodynamic stabilities and elicitation of RNase H (2010), J. Org. Chem., 75, 7112-7128.
Organisms: Homo sapiens
Metals and ions: K+ (required); Mg2+ (required)
Inhibitors (-): (1R,3R,4R,5R,8S)-8-benzyloxy-1-benzyloxymethyl-5-benzyloxyamino-3-(thymin-1-yl)-2-oxa-bicyclo[3.2.1]octane; (1R,3R,4R,5R,8S)-8-benzyloxy-1-benzyloxymethyl-5-trifluoroacetamino-3-(thymin-1-yl)-2-oxa-bicyclo[3.2.1]octane; (1R,3R,4R,5S,8S)-8-benzyloxy-1-benzyloxymethyl-5-((methylthio)thiocarbonyl)oxy-3-(thymin-1-yl)-2-oxa-bicyclo[3.2.1]octane; (1R,3R,4R,5S,8S)-8-benzyloxy-1-benzyloxymethyl-5-(4-methylbenzoyl)-3-(thymin-1-yl)-2-oxa-bicyclo[3.2.1]octane; (1R,3R,4R,5S,8S)-8-benzyloxy-1-benzyloxymethyl-5-hydroxy-3-(thymin-1-yl)-2-oxa-bicyclo[3.2.1]octane (20a) and (1R,3R,4R,5R,8S)-8-benzyloxy-1-benzyloxymethyl-5-hydroxy-3-(thymin-1-yl)-2-oxabicyclo[3.2.1]octane; (1R,3R,4R,5S,8S)-8-benzyloxy-1-benzyloxymethyl-5-methoxalyloxy-5-methyl-3-(thymin-1-yl)-2-oxa-bicyclo[3.2.1]octane; (1R,3R,4R,8S)-8-benzyloxy-1-benzyloxymethyl-3-(thymin-1-yl)-2-oxa-bicyclo[3.2.1]octane; (1R,3R,4R,8S)-8-benzyloxy-1-benzyloxymethyl-5-one-3-(thymin-1-yl)-2-oxa-bicyclo[3.2.1]octane; 1-(2-O-acetyl-3,5-O-benzyl-4-C-cyanoethyl-beta-D-ribofuranosyl)-thymine; 1-(3,5-O-benzyl-2-O-phenoxythiocarbonyl-4-C-propionaldehyde-beta-D-ribofuranosyl)thymineO-benzyloxime; 1-(3,5-O-benzyl-4-C-cyanoethyl-2-O-hydroxyl-beta-D-ribofuranosyl)-thymine; 1-(3,5-O-benzyl-4-C-propionaldehyde-2-O-hydroxyl-beta-D-ribofuranosyl)thymine O-benzyl oxime; 3,5-di-O-benzyl-4-C-cyanoethyl-1,2-O-isopropylidene-alpha-D-ribofuranose; drug design and synthesis by 2',4'-propylene-bridged thymidine, and five 8'-Me/NH2/OH variants thereof, introduction into 15mer oligodeoxynucleotides, the compounds inhibit the enzyme by formation of stable complexes with RNA, inhibitory effect of the variants, overview
Variants: engineering of electrostatic and steric effects at the bottom of the minor groove for nuclease and thermodynamic stabilities and elicitation of RNase H, overview
pH optimum: 7.5 (assay at)
Temperature optimum: 21 °C (assay at)
Names used: RNase H

Suzuki, Y.; Holmes, J.B.; Cerritelli, S.M.; Sakhuja, K.; Minczuk, M.; Holt, I.J.; Crouch, R.J. An upstream open reading frame and the context of the two AUG codons affect the abundance of mitochondrial and nuclear RNase H1 (2010), Mol. Cell. Biol., 30, 5123-5134.
Organisms: Mus musculus
Protein: gene rnaseh1
Function: translation initiates at each of the two in-frame AUGs of the Rnaseh1 mRNA, with the longer form being imported into mitochondria, regulation mechanisms, modelling, overview
Localisation: mitochondrion (mitochondrial RNase H1); translation initiates at each of the two in-frame AUGs of the Rnaseh1 mRNA, with the longer form being imported into mitochondria, subcellular localization study, overview; nucleus (nuclear RNase H1)
Subunits: x * 30000, about, mitochondrial RNase H1, SDS-PAGE
Molecular weight: 30000 Da (x * 30000, about, mitochondrial RNase H1, SDS-PAGE)
Cloning: gene rnaseh1, translation initiates at each of the two in-frame AUGs of the Rnaseh1 mRNA, with the longer form being imported into mitochondria, regulation mechanisms, overview. Recombinant enzyme expression in Flp-In T-Rex-293 cells, and in vitro translation.
Names used: RNase H1; Rnaseh1

Rychlik, M.P.; Chon, H.; Cerritelli, S.M.; Klimek, P.; Crouch, R.J.; Nowotny, M. Crystal structures of RNase H2 in complex with nucleic acid reveal the mechanism of RNA-DNA junction recognition and cleavage (2010), Mol. Cell, 40, 658-670.
Organisms: Thermotoga maritima
Protein: rnhB (Q9X017)
Natural substrates and products: RNase H2 hydrolyzes RNA of RNA/DNA hybrids and can nick duplex DNAs containing a single ribonucleotide. It shows a unique mechanism of recognition and substrate-assisted cleavage with preference for junction substrates. A conserved tyrosine residue distorts the nucleic acid at the junction, allowing the substrate to function in catalysis by participating in coordination of the active site metal ion
Substrates and products: DNA-RNA-DNA/DNA hybrid + H2O -> ? (a duplex containing a (5')RNA-DNA(3') junction with one, three, or six ribonucleotides, i.e. DNA5-RNA1-DNA6/DNA12, DNA3-RNA3-DNA6/DNA12, and RNA6-DNA6/DNA12, and a substrate with a (5')DNA-RNA(3') junction, DNA5-RNA7/DNA12); poly(rA)/poly(dT) + H2O -> ?; RNA/DNA hybrid + H2O -> ? (an RNA/DNA hybrid (RNA12/DNA12))
Metals and ions: Mg2+ (the full-length and C-terminally truncated enzymes have similar activity, and both are around 600fold more active in the presence of Mn2+ compared to Mg2+, binding structure and activation mechanism, overview); Mn2+ (the full-length and C-terminally truncated enzymes have similar activity, and both are around 600fold more active in the presence of Mn2+ compared to Mg2+, binding structure and activation mechanism, overview)
Function: the full-length and C-terminally truncated enzymes have similar activity, and both are around 600fold more active in the presence of Mn2+ compared to Mg2+. Residue Y163 is important for binding of both (5')RNA-DNA(3') junctions and RNA/DNA substrates; physiological function (RNase H2 junction recognition is important for the removal of RNA embedded in DNA and may play an important role in DNA replication and repair)
Variants: D107N (site-directed mutagenesis, inactive mutant); G21S (site-directed mutagenesis, the mutation is located in the conserved GRG 2'-OH-sensing motif, the mutant has much lower activity on RNA/DNA and DNA-RNA/DNA in the presence of Mn2+. In the presence of Mg2+ it also shows reduced activity on substrates with (5')RNA-DNA(3') junction); construction of a truncated mutant with 15 residues removed from the C-terminus; R22A (site-directed mutagenesis, the R22A mutation does not alter Tm-RNase H2 activity on most substrates compared to the wild-type enzyme); Y163F (site-directed mutagenesis, Y163 is a key residue involved in 2'-OH binding, and its mutation to phenylalanine seriously reduces activity against all tested substrates)
pH optimum: 7.5-10 (Mg-dependent hydrolysis activity by Tm-RNase H2 gradually increases from pH 7.5 to 10 without reaching a maximum); 8.5 (Mn-dependent activity of Tm-RNase H2 is the highest at around pH 8.5)
pH range: 7.5-10 (activity range dependent on cation added)
Crystal structure: RNase H2 in complex with nucleic acid containing a 5'RNA-DNA3' junction, X-ray diffraction structure determination and analysis at 2.0 A resolution
Cloning: expression of wild-type and truncated D107N mutant enzymes in Escherichia coli
Names used: RNase H2; type 2 RNase H

Takano, K.; Okamoto, T.; Okada, J.; Tanaka, S.; Angkawidjaja, C.; Koga, Y.; Kanaya, S. Stabilization by fusion to the C-terminus of hyperthermophile Sulfolobus tokodaii RNase HI: a possibility of protein stabilization tag (2011), PLoS ONE, 6, e16226.
Organisms: Sulfurisphaera tokodaii
Variants: C58A/C145A (site-directed mutagenesis); the Sto-RNase HI C-terminal residues, -IGCIILT, are introduced as a tag on three proteins. Each chimeric protein is more stable than its wild-type protein
Thermal stability: the C-terminal of RNase HI from the hyperthermophile Sulfolobus tokodaii does not affect overall structure, and thermal stabilization is caused by local interactions of the C-terminal, suggesting that the C-terminal residues could be used as a stabilization tag. Thermodynamic measurements of the stability of variants lacking the disulfide bond, C58/145A, or the six C-terminal residues (DELTAC6) and by structural analysis of DELTAC6, overview
Crystal structure: purified recombinant wild-type enzyme, X-ray diffraction structure determination and analysis at 1.66-1.72 A resolution
Names used: RNase HI

Beilhartz, G.; Goette, M. HIV-1 ribonuclease H: structure, catalytic mechanism and inhibitors (2010), Viruses, 2, 900-926.
Organisms: Escherichia coli, Homo sapiens
Natural substrates and products: RNase H functions as an endonuclease that specifically cleaves the RNA moiety of RNA/DNA hybrids [Escherichia coli]; RNase H functions as an endonuclease that specifically cleaves the RNA moiety of RNA/DNA hybrids. A two-metal ion mechanism requires that metal ion A activates a water molecule as a nucleophile and moves towards ion B, bringing the nucleophile in close proximity to the scissile bond, while metal ion B destabilizes the substrate-enzyme interaction and lowers the energy barrier to product formation [Homo sapiens]
Metals and ions: Mg2+ (two Mg2+ ions in the RNase H active site, required. A two-metal ion mechanism requires that metal ion A activates a water molecule as a nucleophile and moves towards ion B, bringing the nucleophile in close proximity to the scissile bond, while metal ion B destabilizes the substrate-enzyme interaction and lowers the energy barrier to product formation) [Homo sapiens]
Function: RNase H exists as a free enzyme [Escherichia coli]
Variants: deletion of the basic loop in Escherichia coli RNase H inhibits but does not abolish activity. If the basic loop in Escherichia coli RNase H is inserted into an isolated inactive HIV-1 RNase H domain, Mn2+-dependent activity is partially restored [Escherichia coli]
Subunits: the enzyme shows a mixed beta-sheet with asymmetric alpha helices, and contains the C-helix, or basic loop, structure comparisons, overview [Escherichia coli, Homo sapiens]
Crystal structure: crystal structure analysis, overview [Escherichia coli, Homo sapiens]
Names used: ribonuclease H [Escherichia coli, Homo sapiens]; RNase H [Escherichia coli, Homo sapiens]

You, D.J.; Chon, H.; Koga, Y.; Takano, K.; Kanaya, S. Crystal structure of type 1 ribonuclease H from hyperthermophilic archaeon Sulfolobus tokodaii: role of arginine 118 and C-terminal anchoring (2007), Biochemistry, 46, 11494-11503.
Organisms: Sulfurisphaera tokodaii, Sulfurisphaera tokodaii 7
Protein: rnhA (F9VN79) [Sulfurisphaera tokodaii, Sulfurisphaera tokodaii 7]
Substrates and products: RNA/DNA hybrid + H2O -> ? [Sulfurisphaera tokodaii, Sulfurisphaera tokodaii 7]
Variants: R118A (the specific activities of R118A-RNase HI for both 12-bp RNA/DNA and RNA/RNA substrates are reduced by approximately 10fold as compared to those of the wild-type protein) [Sulfurisphaera tokodaii]
pH optimum: 8.5 (assay at) [Sulfurisphaera tokodaii]
Temperature optimum: 37 °C (assay at) [Sulfurisphaera tokodaii]
Thermal stability: 78 °C (Tm-value for mutant enzyme DELTAC6) [Sulfurisphaera tokodaii]; 93 °C (Tm-value for mutant enzyme C58/145A) [Sulfurisphaera tokodaii]; 102 °C (Tm-value for wild-type enzyme. The thermostable protein is destabilized by elimination of the disulfide bond and C-terminal truncation) [Sulfurisphaera tokodaii]
Crystal structure: crystal structure is determined at 1.6 A resolution, crystals are grown by the sitting-drop vapor-diffusion method at 4°C [Sulfurisphaera tokodaii]
Names used: ribonuclease HI [Sulfurisphaera tokodaii]; Sto-RNase HI [Sulfurisphaera tokodaii]; type 1 ribonuclease H [Sulfurisphaera tokodaii]

Ohtani, N.; Yanagawa, H.; Tomita, M.; Itaya, M. Cleavage of double-stranded RNA by RNase HI from a thermoacidophilic archaeon, Sulfolobus tokodaii 7 (2004), Nucleic Acids Res., 32, 5809-5819.
Organisms: Sulfurisphaera tokodaii, Sulfurisphaera tokodaii 7
Protein: rnhA (F9VN79) [Sulfurisphaera tokodaii, Sulfurisphaera tokodaii 7]
Substrates and products: RNA + H2O -> ? (the enzyme cleaves the RNA strand of an RNA/DNA hybrid or an RNA/RNA duplex in the presence of Mn2+ or Co2+) [Sulfurisphaera tokodaii, Sulfurisphaera tokodaii 7]
Metals and ions: Co2+ (the enzyme cleaves an RNA strand of the 12-bp RNA/DNA hybrid at multiple sites only in the presence of Mn2+, Mg2+, Co2+ or Ni2+, but not in the presence of Cu2+, Ca2+ or Zn2+, or in the absence of divalent metal ions. The enzyme cleaves an RNA/RNA duplex in the presence of Mn2+ or Co2+) [Sulfurisphaera tokodaii]; Mg2+ (the enzyme cleaves an RNA strand of the 12-bp RNA/DNA hybrid at multiple sites only in the presence of Mn2+, Mg2+, Co2+ or Ni2+, but not in the presence of Cu2+, Ca2+ or Zn2+, or in the absence of divalent metal ions) [Sulfurisphaera tokodaii]; Mn2+ (the enzyme cleaves an RNA strand of the 12-bp RNA/DNA hybrid at multiple sites only in the presence of Mn2+, Mg2+, Co2+ or Ni2+, but not in the presence of Cu2+, Ca2+ or Zn2+, or in the absence of divalent metal ions. The enzyme cleaves an RNA/RNA duplex in the presence of Mn2+ or Co2+) [Sulfurisphaera tokodaii]; Ni2+ (the enzyme cleaves an RNA strand of the 12-bp RNA/DNA hybrid at multiple sites only in the presence of Mn2+, Mg2+, Co2+ or Ni2+, but not in the presence of Cu2+, Ca2+ or Zn2+, or in the absence of divalent metal ions) [Sulfurisphaera tokodaii]
Variants: D125N (mutation results in loss of dsRNase activity but not RNase H activity) [Sulfurisphaera tokodaii]; D76N (no RNase H activity is detected) [Sulfurisphaera tokodaii]; D7N (enzyme loses RNase H activity and dsRNase activity in the presence of MnCl2) [Sulfurisphaera tokodaii]; E52Q (no RNase H activity is detected) [Sulfurisphaera tokodaii]
Subunits: monomer (1 * 16812, calculated from sequence) [Sulfurisphaera tokodaii]
Molecular weight: 13000 Da (gel filtration) [Sulfurisphaera tokodaii]; 16812 Da (1 * 16812, calculated from sequence) [Sulfurisphaera tokodaii]
pH optimum: 8.5 (the standard cleavage reaction is performed at a pH of 8.5 in the presence of 1 mM MgCl2 or MnCl2, because at a higher pH range, the solubility of divalent metal ions decreases and RNA/DNA substrates might become destabilized) [Sulfurisphaera tokodaii]; 10 (the cleavage activity increases exponentially as the pH increases from 6 to 10) [Sulfurisphaera tokodaii]
pH range: 6-10 (the cleavage activity increases exponentially as the pH increases from 6 to 10) [Sulfurisphaera tokodaii]
pI: 9.5 (calculated from sequence) [Sulfurisphaera tokodaii]
Names used: protein ST0753 [Sulfurisphaera tokodaii]; RNase HI [Sulfurisphaera tokodaii]; type 1 RNase H [Sulfurisphaera tokodaii]

Chai, Q.; Qiu, J.; Chapados, B.R.; Shen, B. Archaeoglobus fulgidus RNase HII in DNA replication: enzymological functions and activity regulation via metal cofactors (2001), Biochem. Biophys. Res. Commun., 286, 1073-1081.
Organisms: Archaeoglobus fulgidus
Protein: rnhB (O29634)
Substrates and products: RNA/DNA hybrid + H2O -> ? (model Okazaki fragment 18-mer RNA-DNA/DNA substrate (Q18), RNase H is a structure-specific endonuclease, it cleaves the 25-bp RNA/DNA hybrid at multiple sites, indicating that the enzyme cleaves RNA/DNA in a sequence-independent manner. In the absence of complementary DNA, the chimeric RNA-DNA strand is not cleaved by the enzyme)
Metals and ions: Ca2+ (strictly metal-dependent nuclease. It exhibits activity in the presence of Mg2+, Mn2+, Co2+ or Ni2+, whereas no activity is observed in the absence of these metal ions. Little activity is detected in the presence of other metals including Co3+, Cu2+, Zn2+, and Ca2+); Co2+ (strictly metal-dependent nuclease. It exhibits activity in the presence of Mg2+, Mn2+, Co2+ or Ni2+, whereas no activity is observed in the absence of these metal ions. Optimum concentration of Co2+ or Ni2+ needed for aRNase HII activity is 1 mM. Little activity is detected in the presence of other metals including Co3+, Cu2+, Zn2+, and Ca2+); Co3+ (strictly metal-dependent nuclease. It exhibits activity in the presence of Mg2+, Mn2+, Co2+ or Ni2+, whereas no activity is observed in the absence of these metal ions. Little activity is detected in the presence of other metals including Co3+, Cu2+, Zn2+, and Ca2+); Cu2+ (strictly metal-dependent nuclease. It exhibits activity in the presence of Mg2+, Mn2+, Co2+ or Ni2+, whereas no activity is observed in the absence of these metal ions. Little activity is detected in the presence of other metals including Co3+, Cu2+, Zn2+, and Ca2+); Mg2+ (strictly metal-dependent nuclease. It exhibits activity in the presence of Mg2+, Mn2+, Co2+ or Ni2+, whereas no activity is observed in the absence of these metal ions. Optimal enzyme activities in the presence of Mg2+ or Mn2+ are 3fold to 7fold higher than that with the other two metals. Maximum aRNase HII activity is observed at concentrations of 6.4 mM Mg2+. The specific activity determined in the presence of 50 mM Mn2+ is 35% of that determined in the presence of 6.4 mM Mg2+. When Mn2+ is added in the presence of 1.6 mM Mg2+, the enzyme activity increases gradually as the Mn2+ concentration reaches 50 mM and decreases after that point. At equal concentrations of Mn2+ and Mg2+ (1.6 mM), the enzyme activity is reduced 10-fold compared to the activity in the presence of only Mg2+. Little activity is detected in the presence of other metals including Co3+, Cu2+, Zn2+, and Ca2+); Mn2+ (strictly metal-dependent nuclease. It exhibits activity in the presence of Mg2+, Mn2+, Co2+ or Ni2+, whereas no activity is observed in the absence of these metal ions. Optimal enzyme activities in the presence of Mg2+ or Mn2+ are 3fold to 7fold higher than that with the other two metals. Maximum aRNase HII activity is observed at concentrations of 50 mM Mn2+. The specific activity determined in the presence of 50 mM Mn2+ is 35% of that determined in the presence of 6.4 mM Mg2+. Little activity is detected in the presence of other metals including Co3+, Cu2+, Zn2+, and Ca2+); Ni2+ (strictly metal-dependent nuclease. It exhibits activity in the presence of Mg2+, Mn2+, Co2+ or Ni2+, whereas no activity is observed in the absence of these metal ions. Optimum concentration of Co2+ or Ni2+ needed for aRNase HII activity is 1 mM. Little activity is detected in the presence of other metals including Co3+, Cu2+, Zn2+, and Ca2+); Zn2+ (strictly metal-dependent nuclease. It exhibits activity in the presence of Mg2+, Mn2+, Co2+ or Ni2+, whereas no activity is observed in the absence of these metal ions. Little activity is detected in the presence of other metals including Co3+, Cu2+, Zn2+, and Ca2+)
Function: physiological function (the enzyme is involved in RNA primer removal during DNA replication)
Variants: D101N (mutation results in more than 95% decrease in activity compared to wild-type enzyme); D129A (Km-value for the 8-mer RNA-DNA/DNA hybrid substrate is 2.2fold higher than the wild-type value. The turnover number is 30% of the wild-type value); D129N (mutation results in about 75% decrease in activity compared to wild-type enzyme. Km-value for the 8-mer RNA-DNA/DNA hybrid substrate is 70% of the wild-type value. The turnover number is 20% of the wild-type value); D167A (no loss of activity); D37A (mutation results in about 90% decrease in activity compared to wild-type enzyme. Km-value for the 8-mer RNA-DNA/DNA hybrid substrate is 80% of the wild-type value. The turnover number is 5% of the wild-type value); D37N (mutation results in about 10% decrease in activity compared to wild-type enzyme. Km-value for the 8-mer RNA-DNA/DNA hybrid substrate is 1.5fold higher than the wild-type value. The turnover number is 40% of the wild-type value); D6N (mutation results in more than 95% decrease in activity compared to wild-type enzyme); E7Q (mutation results in more than 95% decrease in activity compared to wild-type enzyme); K143A (mutation results in about 80% decrease in activity compared to wild-type enzyme. Km-value for the 8-mer RNA-DNA/DNA hybrid substrate is 31.3fold higher than the wild-type value. The turnover number is 150% of the wild-type value); K39A (mutation results in about 30% decrease in activity compared to wild-type enzyme); L41A (no loss of activity); of the highly conserved residues, mutations at Ser38, Lys39, Leu41, Arg45, Ser139, and Asp167 do not significantly affect the enzyme activity. Conversion of Asp6 to Asn, Glu7 to Gln, or Asp101 to Asn almost completely inactivated the enzyme, suggesting that these carboxylic acid groups of D6, E7, and D101 are essential for catalysis; R146A (mutation results in more than 95% decrease in activity compared to wild-type enzyme. Km-value for the 8-mer RNA-DNA/DNA hybrid substrate is 26.7fold higher than the wild-type value. The turnover number is 140% of the wild-type value); R188A (no loss of activity); R45A (mutation results in about 5% decrease in activity compared to wild-type enzyme); R46A (mutation results in about 50% decrease in activity compared to wild-type enzyme. Km-value for the 8-mer RNA-DNA/DNA hybrid substrate is 60fold higher than the wild-type value. The turnover number is 130% of the wild-type value); S139A (no loss of activity); S139A (mutation results in about 40% decrease in activity compared to wild-type enzyme); S38A (mutation results in about 35% decrease in activity compared to wild-type enzyme); Y164A (mutation results in more than 95% decrease in activity compared to wild-type enzyme. Km-value for the 8-mer RNA-DNA/DNA hybrid substrate is 44.7fold higher than the wild-type value. The turnover number is 160% of the wild-type value)
Names used: aRNase HII; RNase HII

Sato, A.; Kanai, A.; Itaya, M.; Tomita, M. Cooperative regulation for Okazaki fragment processing by RNase HII and FEN-1 purified from a hyperthermophilic archaeon, Pyrococcus furiosus (2003), Biochem. Biophys. Res. Commun., 309, 247-252.
Organisms: Pyrococcus furiosus
Function: physiological function (both Pf-RNase HII and Pf-FEN-1 are required for the effective processing of an Okazaki substrate)
Subunits: x * 25300, calculated from sequence
Molecular weight: 25300 Da (x * 25300, calculated from sequence)
Names used: RNase HII

Bubeck, D.; Reijns, M.A.; Graham, S.C.; Astell, K.R.; Jones, E.Y.; Jackson, A.P. PCNA directs type 2 RNase H activity on DNA replication and repair substrates (2011), Nucleic Acids Res., 39, 3652-3666.
Organisms: Archaeoglobus fulgidus
Protein: pcn (O29912)
KM: kinetic parameters for the enzyme in the absence and presence of proliferating cell nuclear antigen (PCNA)
kcat: kinetic parameters for the enzyme in the absence and presence of proliferating cell nuclear antigen (PCNA)
kcat/KM: kinetic parameters for the enzyme in the absence and presence of proliferating cell nuclear antigen (PCNA)
Crystal structure: vapor diffusion at room temperature, crystal structures of Archaeoglobus fulgidus RNase HII in complex with proliferating cell nuclear antigen (PCNA)
Names used: RNase HII; type 2 RNase H

You, D.J.; Chon, H.; Koga, Y.; Takano, K.; Kanaya, S. Crystallization and preliminary crystallographic analysis of type 1 RNase H from the hyperthermophilic archaeon Sulfolobus tokodaii 7 (2006), Acta Crystallogr. Sect. F, 62, 781-784.
Organisms: Sulfurisphaera tokodaii, Sulfurisphaera tokodaii 7
Protein: rnhA (F9VN79) [Sulfurisphaera tokodaii, Sulfurisphaera tokodaii 7]
Crystal structure: crystals are grown at 4°C by the sitting-drop vapour-diffusion method. Native X-ray diffraction data are collected to 1.5 A resolution using synchrotron radiation from station BL41XU at SPring-8. The crystal belongs to space group P4(3), with unit-cell parameters a = b = 39.21, c = 91.15 A [Sulfurisphaera tokodaii]

Chen, L.; Zhang, J.L.; Zheng, Q.C.; Chu, W.T.; Xue, Q.; Zhang, H.X.; Sun C.C. Influence of C-terminal tail deletion on structure and stability of hyperthermophile Sulfolobus tokodaii RNase HI (2013), J. Mol. Model., 19, 2647-2656.
Organisms: Sulfurisphaera tokodaii, Sulfurisphaera tokodaii 7
Protein: rnhA (F9VN79) [Sulfurisphaera tokodaii, Sulfurisphaera tokodaii 7]
Variants: DELTAG144-T149 (mutant enzyme lacking the C-terminal tail. The unfolding transition of the wild-type enzyme occurs much later than the mutant enzyme at high temperature) [Sulfurisphaera tokodaii]
Thermal stability: the C-terminus tail (G144-T149) of the RNase HI plays an important role in hyperstabilization of this protein [Sulfurisphaera tokodaii]
Names used: STK_07530 (locus name) [Sulfurisphaera tokodaii]; Sto-RNase HI [Sulfurisphaera tokodaii]

Hou, J.; Liu, Y.; Lu, Z.; Liu, X.; Liu, J. Biochemical characterization of RNase HII from Aeropyrum pernix (2012), Acta Biochim. Biophys. Sin. (Shanghai), 44, 339-346.
Organisms: Aeropyrum pernix, Aeropyrum pernix DSM 11879
Protein: rnhB (Q9YET5) [Aeropyrum pernix, Aeropyrum pernix DSM 11879]
Substrates and products: 5'-(6-carboxy-fluorescein)-cggagaugacgg-3'/5'-CCGTCTCTCCG-3' + H2O -> ? (the enzyme cleaves 12-bp RNA/DNA at multiple sites between the 3rd and 11th residues, but most preferentially at c10g11 and less preferentially at g5a6 and u7g8. The cleavage pattern of Mg2+-dependent activity is the same as that of Co2+-dependent activity, but different from that of Mn2+-dependent activity) [Aeropyrum pernix, Aeropyrum pernix DSM 11879]
Metals and ions: Co2+ (the enzyme exhibits the highest activity in the presence of 5 mM Mn2+, 1 mM Co2+, or 10 mM Mg2+, respectively. The specific activity of the enzyme determined with 5 mM MnCl2 is slightly higher than that determined with 10 mM MgCl2, and about 2 folds higher than that determined with 1 mM CoCl2) [Aeropyrum pernix]; Mg2+ (the enzyme exhibits the highest activity in the presence of 5 mM Mn2+, 1 mM Co2+, or 10 mM Mg2+, respectively. The specific activity of the enzyme determined with 5 mM MnCl2 is slightly higher than that determined with 10 mM MgCl2, and about 2 folds higher than that determined with 1 mM CoCl2) [Aeropyrum pernix]; Mn2+ (the enzyme exhibits the highest activity in the presence of 5 mM Mn2+, 1 mM Co2+, or 10 mM Mg2+, respectively. The specific activity of the enzyme determined with 5 mM MnCl2 is slightly higher than that determined with 10 mM MgCl2, and about 2 folds higher than that determined with 1 mM CoCl2) [Aeropyrum pernix]
KM: 0.000361 mM for 5'-(6-carboxy-fluorescein)-cggagaugacgg-3'/5'-CCGTCTCTCCG-3' (pH 9.0, 30°C) [Aeropyrum pernix]
pH optimum: 9 (assay at) [Aeropyrum pernix]; 11 [Aeropyrum pernix]
Temperature optimum: 30 °C (assay at) [Aeropyrum pernix]; 70 °C [Aeropyrum pernix]
Temperature range: 50-90 °C (50°C: about 60% of maximal activity, 90°C: about 40% of maximal activity) [Aeropyrum pernix]
Thermal stability: stabilization of the thermostable enzyme is enhanced with increased salt concentration (Mg2+ or K+) [Aeropyrum pernix]; 70 °C (fully stable at 70°C for at least 10 min under assay condition containing 100 mM MgCl2. Under the assay condition containing 10 mM MgCl2, little activity can be detected) [Aeropyrum pernix]
Cloning: expression in Escherichia coli [Aeropyrum pernix]
Names used: Ape-RNase HII [Aeropyrum pernix]; RNase HII [Aeropyrum pernix]

Kirby, K.A.; Marchand, B.; Ong, Y.T.; Ndongwe, T.P.; Hachiya, A.; Michailidis, E.; Leslie, M.D.; Sietsema, D.V.; Fetterly, T.L.; Dorst, C.A.; Singh, K.; Wang, Z.; Parniak, M.A.; Sarafianos, S.G. Structural and inhibition studies of the RNase H function of xenotropic murine leukemia virus-related virus reverse transcriptase (2012), Antimicrob. Agents Chemother., 56, 2048-2061.
Organisms: Xenotropic MuLV-related virus
Protein: gag-pol (A1Z651) (clone VP62)
Natural substrates and products: RNA-DNA hybrid + H2O -> ribonucleotide 5'-phosphomonoester + ?
Substrates and products: RNA-DNA hybrid HTS-1 + H2O -> ? (5'-GAUCUGAGCCUGGGAGCU-fluorescein-3' annealed to 5'-Dabcyl-AGCTCCCAGGCTCAGATC-3'); RNA-DNA hybrid HTS-2 + H2O -> ? (5'-CUGGUUAGACCAGAUCUGAGCCUGGGAGCU-fluorescein-3' annealed to 5'-Dabcyl-AGCTCCCAGGCTCAGATC-3')
Metals and ions: Mn2+ (optimal RNase H activity in the presence of Mn2+ and not Mg2+)
Inhibitors (-): 4-[(4'-aminomethyl-1,1'-biphenyl)methyl]-1-hydroxy-1,8-naphthyridin-2-one; 7-(furan-2-yl)-2-hydroxy-isoquinoline-1,3(2H,4H)-dione (YLC2-155); trihydroxy benzoyl biphenyl carboxylate hydrazone (BHMP07); trihydroxybenzoyl naphthyl hydrazone
IC50: 0.000357 mM for 4-[(4'-aminomethyl-1,1'-biphenyl)methyl]-1-hydroxy-1,8-naphthyridin-2-one (with RNA-DNA hybrid HTS-1 as substrate, at pH 7.8 and 37°C); 0.000402 mM for 4-[(4'-aminomethyl-1,1'-biphenyl)methyl]-1-hydroxy-1,8-naphthyridin-2-one (with RNA-DNA hybrid HTS-2 as substrate, at pH 7.8 and 37°C); 0.01 mM for 7-(furan-2-yl)-2-hydroxy-isoquinoline-1,3(2H,4H)-dione (IC50 above 0.01 mM, with RNA-DNA hybrid HTS-1 as substrate, at pH 7.8 and 37°C); 0.01 mM for trihydroxy benzoyl biphenyl carboxylate hydrazone (IC50 above 0.01 mM, with RNA-DNA hybrid HTS-1 as substrate, at pH 7.8 and 37°C); 0.01 mM for trihydroxybenzoyl naphthyl hydrazone (IC50 above 0.01 mM, with RNA-DNA hybrid HTS-1 as substrate, at pH 7.8 and 37°C); 0.01 mM for 7-(furan-2-yl)-2-hydroxy-isoquinoline-1,3(2H,4H)-dione (IC50 above 0.01 mM, with RNA-DNA hybrid HTS-2 as substrate, at pH 7.8 and 37°C); 0.01 mM for trihydroxy benzoyl biphenyl carboxylate hydrazone (IC50 above 0.01 mM, with RNA-DNA hybrid HTS-2 as substrate, at pH 7.8 and 37°C); 0.01 mM for trihydroxybenzoyl naphthyl hydrazone (IC50 above 0.01 mM, with RNA-DNA hybrid HTS-2 as substrate, at pH 7.8 and 37°C)
Crystal structure: sitting drop vapor diffusion method, using 27% (w/v) polyethylene glycol 1500 and 0.1 M sodium citrate, pH 4.7
Cloning: expressed in Escherichia coli BL-21cells
Purification: GST column chromatography
Names used: reverse transcriptase (possesses also RNase H activity); RNase H; RNH

Okada, J.; Koga, Y.; Takano, K.; Kanaya, S. Slow unfolding pathway of hyperthermophilic Tk-RNase H2 examined by pulse proteolysis using the stable protease Tk-subtilisin (2012), Biochemistry, 51, 9178-9191.
Organisms: Thermococcus kodakarensis
Stability: ribonuclease H2 from Thermococcus kodakarensis is stabilized by its remarkably slow unfolding rate in guanidine hydrochloride, making the native state of RNase H2 completely resistant to subtilisin
Names used: RNase H2

Lu, Z.; Hou, J.; Wang, Y.; Liu, J. Involvement of Ser94 in RNase HIII from Chlamydophila pneumoniae in the recognition of a single ribonucleotide misincorporated into double-stranded DNA (2012), Biochim. Biophys. Acta, 1824, 859-865.
Organisms: Chlamydia pneumoniae, Chlamydia pneumoniae AR39
Natural substrates and products: RNA-DNA hybrid + H2O -> ribonucleotide 5'-phosphomonoester + ? [Chlamydia pneumoniae, Chlamydia pneumoniae AR39]
Substrates and products: the enzyme can cleave a DNA-rN1-DNA/DNA substrate (rN1, one ribonucleotide) in vitro, e.g. a RNA-DNA hybrid consisting of CGTCCCaCCGTGC and aucagaaaaAGAGCG strands (capital letters and small bold letters represent DNA and RNA, respectively) [Chlamydia pneumoniae, Chlamydia pneumoniae AR39]
Metals and ions: Mn2+ (required) [Chlamydia pneumoniae]
Variants: S94V (the mutation decreases the RNase H activity 3-6fold) [Chlamydia pneumoniae]
Names used: RNase HIII [Chlamydia pneumoniae]

Jongruja, N.; You, D.J.; Angkawidjaja, C.; Kanaya, E.; Koga, Y.; Kanaya, S. Structure and characterization of RNase H3 from Aquifex aeolicus (2012), FEBS J., 279, 2737-2753.
Organisms: Aquifex aeolicus
Protein: rnhC (O67644)
Natural substrates and products: RNA-DNA hybrid + H2O -> ribonucleotide 5'-phosphomonoester + ? (the enzyme specifically cleaves the RNA strand of RNA/DNA hybrids)
Metals and ions: K+ (the enzyme exhibits the highest activity in the presence of 100 mm KCl); Mg2+ (highest activity in the presence of 10 mM MgCl2); Mn2+ (highest activity in the presence of 5 mM MnCl2); the enzyme exhibits little activity (less than 0.002% of the maximal activity) in the presence of ZnCl2, CaCl2, CoCl2 and NiCl2; Na+ (the enzyme exhibits the highest activity in the presence of 100 mm NaCl)
KM: 0.0011 mM for RNA-DNA hybrid (wild type enzyme, in 10 mM Tris/HCl (pH 9.0) containing 10 mM MgCl2, 100 mM KCl, 1 mM beta-mercaptoethanol and 0.05 mg/ml bovine serum albumin, at 30°C); 0.0012 mM for RNA-DNA hybrid (wild type enzyme, in 10 mM Tris/HCl (pH 9.0) containing 10 mM MnCl2, 100 mM KCl, 1 mM beta-mercaptoethanol and 0.05 mg/ml bovine serum albumin, at 30°C); 0.0026 mM for RNA-DNA hybrid (mutant enzyme Y45A, in 10 mM Tris/HCl (pH 9.0) containing 2 mM MnCl2, 100 mM KCl, 1 mM beta-mercaptoethanol and 0.05 mg/ml bovine serum albumin, at 30°C); 0.0028 mM for RNA-DNA hybrid (mutant enzyme Y45A, in 10 mM Tris/HCl (pH 9.0) containing 10 mM MgCl2, 100 mM KCl, 1 mM beta-mercaptoethanol and 0.05 mg/ml bovine serum albumin, at 30°C)
Variants: E194A (the mutant exhibits 20 and 35% of the Mg2+- and Mn2+-dependent activities of the wild type enzyme, respectively); E196A (the mutant shows 84.8% Mn2+-dependent and 63% Mg2+-dependent activities compared to the wild type enzyme); E198A (the mutant shows 76.1% Mn2+-dependent and 63% Mg2+-dependent activities compared to the wild type enzyme); Y45A (the mutant shows 47.8% Mn2+-dependent and 5.4% Mg2+-dependent activities compared to the wild type enzyme)
pH optimum: 9
pH range: 7-11 (the enzyme exhibits approximately 20-30% of maximal activity at pH 7.0 and 11.0)
Crystal structure: sitting drop vapor diffusion method, using 0.2 m sodium citrate tribasic dehydrate, pH 8.3, and 20% (w/v) polyethylene glycol 3350, at 4°C
Cloning: expressed in Escherichia coli MIC2067(DE3) cells
Purification: HiTrap SP column chromatography and Hi-Trap heparin column chromatography
Names used: ribonuclease H3; RNase H3